Relations of Homo sapiens LINC00612 in Comparative Toxicogenomics Database, through Pathway Commons

LINC00612 is affected by 4,4'-sulfonyldiphenol [PMID 33476716]; propofol [PMID 35238236]; valproic acid [PMID 29154799].